MNXR158470: Unspecific Monooxygenase

Reaction: 19-hydroxytestosterone (MNXM1104220) + H2O (WATER) = testosterone (MNXM1363892) + O2 (MNXM735438)
Not balanced or not checked.
Compounds:
- 19-hydroxytestosterone (MNXM1104220; chebi:798), C19H28O3, charge 0, SMILES C[C@]12CC[C@H]3[C@@H](CCC4=CC(=O)CC[C@@]43CO)[C@@H]1CC[C@@H]2O
- H2O (WATER; mnx:WATER), H2O, charge 0, SMILES [H]O[H]
- testosterone (MNXM1363892; chebi:17347), C19H28O2, charge 0, SMILES C[C@]12CC[C@H]3[C@@H](CCC4=CC(=O)CC[C@@]43C)[C@@H]1CC[C@@H]2O
- O2 (MNXM735438; chebi:15379), O2, charge 0, SMILES O=O

The same reaction in each source database:
- BiGG HMR_2029 (Unspecific Monooxygenase): H2O H2O + W hydroxy testosterone; 19-Hydroxytestosterone = 2 H+ + O2 O2 + Tststerone c
- VMH HMR_2029: O2 + 2 h + testosterone => Water + w hydroxy testosterone
